Pathway figure: Complement activation by foreign biomaterial surfaces in bone tissue, and strategies to modulate the complement system
Paper: Role of the Complement System in the Response to Orthopedic Biomaterials. Yvonne Mödinger, et al. Int J Mol Sci. 2018 Nov;19(11):3367. PMC6274916, F2
Candidate Homo sapiens genes, from OCR of the figure and alias matching: C5, C3, CP, MSC, CR1

Caption: Complement activation by foreign biomaterial surfaces in bone tissue, and strategies to modulate the complement system. Complement activation and the presence of complement proteins (gray elements) in the bone-biomaterial interface and on the biomaterial surface are depicted. Both the classical pathway (CP) and alternative pathway (AP) convertases are regarded to contribute to complement activation in the response to biomaterials. In addition, the interaction with immune cells and their recruitment (dashed arrow line) to the implant site is illustrated. Furthermore, complement activation affects bone cells of the peri-implant bone tissue and their differentiation from precursor cells. Different strategies to modify complement activation in the bone implant area are depicted, including (1) implant coating with complement inhibitors (CI) and regulators of complement activity (RCA), (2) reduced complement activation by an altered adsorbed surface proteome to a modified surface, (3) implant coating with proteins that recruit RCA from the host, and (4) local application of CI and RCA. CR: Complement receptor, IgG: Immunoglobulin G, MSC: Mesenchymal stem cell, OB: Osteoblast, OCP: Osteoclast precursor cell, OC: Osteoclast, C3aR: C3a receptor, C5aR1: C5a receptor 1, C5aR2: C5a receptor 2 (C5L2).
